IQCE: pathway-derived functional interactions
Reactome functional interaction network. Organism: Homo sapiens.

IQCE is functionally linked, without direction, to [same complex, shared input] EVC, EVC2.
IQCE is functionally linked, without direction, to [same complex] EFCAB7.